A compound

[Properties]
- Formula: C41H60O
- Exact mass: 568.4644
- Mol weight: 568.91

[Reactions]
- 1-Hydroxy-1,2-dihydrolycopene + S-Adenosyl-L-methionine <=> this compound + S-Adenosyl-L-homocysteine (R07527, EC 2.1.1.210)
- this compound + H2O <=> 3',4'-Dihydrorhodovibrin (R07528, EC 4.2.1.131)

[Pathways]
- Carotenoid biosynthesis (map00906)
- Metabolic pathways (map01100)
- Biosynthesis of secondary metabolites (map01110)

[Classification]
- Lipids > PR  Prenol lipids > PR01 Isoprenoids > PR0107 C40 isoprenoids (tetraterpenes)

Name of this compound: 3,4-Dihydroanhydrorhodovibrin
KEGG compound C15886

[Cross-references]
- PubChem: 47205206
- ChEBI: 80152
- LIPIDMAPS: LMPR01070138
- NIKKAJI: J2.795.105H
